hsa-miR-5193
Homo sapiens, DIANA-TarBase

Experimentally supported targets (2):
- EEF2 (eukaryotic translation elongation factor 2)
- IRF2BP2 (interferon regulatory factor 2 binding protein 2)
